MNXR152753: N-acetyl-D-glucosamine 1-phosphatase (periplasm)

Reaction: N-acetyl-D-glucosamine (MNXM1105935) + phosphate (MNXM9) = N-acetyl-D-mannosamine 1-phosphate (MNXM729920) + H2O (WATER)
Mass and charge balanced.
EC numbers: 3.1.3.10 (glucose-1-phosphatase)

The same reaction in each source database:
- ModelSEED rxn08038 (N-acetyl-D-glucosamine 1-phosphatase (periplasm); ACGAM1PPpp; N-acetyl-D-glucosamine 1-phosphatase): H2O + N-Acetyl-D-glucosamine1-phosphate = Phosphate + N-Acetyl-D-glucosamine
